agarohexaose (cpd23875) in ModelSEED biochemistry

formula C36H56O28, charge 0, mass 936.0; SMILES OC[C@H]1O[C@@H](O[C@H]2[C@H]3OC[C@@H]2O[C@@H](O[C@H]2[C@@H](O)[C@@H](CO)O[C@@H](O[C@H]4[C@H]5OC[C@@H]4O[C@@H](O[C@H]4[C@@H](O)[C@@H](CO)O[C@@H](O[C@H]6[C@H]7OC[C@@H]6O[C@@H](O)[C@H]7O)[C@@H]4O)[C@H]5O)[C@@H]2O)[C@H]3O)[C@H](O)[C@@H](O)[C@H]1O; InChIKey WVSURSFOIYJHST-KFHNRSBBSA-N

MetaCyc CPD-13438

Formed in:
- H2O [inside] + ATP [inside] + agarohexaose [outside] => ADP [inside] + Phosphate [inside] + H+ [inside] + agarohexaose [inside] (rxn18535, EC 3.6.3.18)
Consumed in:
- H2O + agarohexaose <=> agarotriose + neoagarotriose (rxn22892, EC 3.2.1.158)